Organism: Rhodococcus opacus (strain B4)

Sub-pathway: AMP from adenine
Step 1 of 1: Adenine phosphoribosyltransferase, gene apt (ROP_68780), UniProt C1B4D6, EC 2.4.2.7
  AMP + diphosphate = 5-phospho-alpha-D-ribose 1-diphosphate + adenine [RHEA:16609]
  Location: Cytoplasm
  Evidence for the pathway: by sequence model

Pathway: AMP biosynthesis via salvage pathway (purine metabolism) in Rhodococcus opacus (strain B4).
